# AKR1B1 (aldo-keto reductase family 1 member B)

Organism: Homo sapiens
Source: OmniPath curated transcription factor targets

Targets, with the resources that list them (1):
- HEBP1 (heme binding protein 1): KEGG
